1,2-didodecanoyl-sn-glycerol 3-phosphate (cpd15521) in ModelSEED biochemistry

formula C27H52O8P, charge -1, mass 535.0

BiGG pa120

Formed in:
- H+ + Dodecanoyl-ACP + 1-dodecanoyl-sn-glycerol 3-phosphate <=> ACP + 1,2-didodecanoyl-sn-glycerol 3-phosphate (rxn08083, EC 2.3.1.51)
- H2O + CDP-1,2-didodecanoylglycerol <=> CMP + H+ + 1,2-didodecanoyl-sn-glycerol 3-phosphate (rxn08199, EC 3.6.1.26)
- H2O + cardiolipin tetradodecanoyl <=> 1,2-didodecanoyl-sn-glycerol 3-phosphate + Phosphatidylglycerol didodecanoyl (rxn08219)
- ATP + 1,2-Diacyl-sn-glycerol didodecanoyl <=> ADP + 1,2-didodecanoyl-sn-glycerol 3-phosphate (rxn08294, EC 2.7.1.107)
- H2O [inside] + ATP [inside] + 1,2-didodecanoyl-sn-glycerol 3-phosphate [inside] => ADP [inside] + Phosphate [inside] + H+ [inside] + 1,2-didodecanoyl-sn-glycerol 3-phosphate [outside] (rxn09053)
Consumed in:
- CTP + 1,2-didodecanoyl-sn-glycerol 3-phosphate <=> PPi + CDP-1,2-didodecanoylglycerol (rxn08306, EC 2.7.7.41)
- H2O + 1,2-didodecanoyl-sn-glycerol 3-phosphate <=> Phosphate + H+ + 1,2-Diacyl-sn-glycerol didodecanoyl (rxn09062, EC 3.1.3.4)
- H2O + 1,2-didodecanoyl-sn-glycerol 3-phosphate <=> H+ + ddca + 2-dodecanoyl-sn-glycerol 3-phosphate (rxn09123, EC 3.1.1.32)
- H2O + 1,2-didodecanoyl-sn-glycerol 3-phosphate <=> 2 H+ + ddca + 1-dodecanoyl-sn-glycerol 3-phosphate (rxn09144, EC 3.1.1.4)